A human signalling or metabolic network element (an asterisk marks a variant)

[Definition]
(SopB,SopE) -> (ANXA2+S100A10) == AHNAK == (ACTB,ACTG1)

[Steps]
(1) (SopB,SopE) (ipgD, sopE) activates (ANXA2+S100A10).
(2) (ANXA2+S100A10) forms a complex with AHNAK.
(3) AHNAK forms a complex with (ACTB,ACTG1).

[Perturbants]
K13085 (SopB)  ipgD; phosphatidylinositol-4,5-bisphosphate 4-phosphatase
K13741 (SopE)  sopE; guanine nucleotide exchange factor SopE

[Genes]
ANXA2; annexin A2 (GeneID 302)
S100A10; S100 calcium binding protein A10 (GeneID 6281)
AHNAK; AHNAK nucleoprotein (GeneID 79026)
ACTB; actin beta (GeneID 60)
ACTG1; actin gamma 1 (GeneID 71)

Name of this network: Salmonella SopB to ANXA2-S100A10-regulated actin cytoskeleton
KEGG network element N01305, Homo sapiens
Type: Pathogen

[Network maps]
Salmonella (nt06181)

[Pathways]
Salmonella infection (hsa05132)

[Diseases]
Salmonellosis (H00113)

[References]
Jolly C et al. The Annexin A2/p11 complex is required for efficient invasion of Salmonella Typhimurium in epithelial cells. Cell Microbiol 16:64-77 (2014) doi:10.1111/cmi.12180
